Aldicarb
Rattus norvegicus, Comparative Toxicogenomics Database, MeSH D000448

Aldicarb results in increased expression of mRNA:
- Ager, Ccl2, Hmgb1, Il1b, Il6, Myd88, Ptgs2, Rela, Tlr4, Tnf (PMID 39889879)

Aldicarb results in increased expression of protein:
- Bax, Casp3, Casp9, Cst3, Havcr1 (PMID 39889879)

Aldicarb results in decreased activity of protein:
- Cat, Gsr, Hmox1 (PMID 39889879)
- Ache (PMID 14644616)

Aldicarb results in decreased expression of protein:
- Bcl2 (PMID 39889879)

Interactions in context:
- robinin inhibits the reaction [Aldicarb results in increased expression of AGER mRNA] (PMID 39889879)
- robinin inhibits the reaction [Aldicarb results in increased expression of BAX protein] (PMID 39889879)
- robinin inhibits the reaction [Aldicarb results in decreased expression of BCL2 protein] (PMID 39889879)
- robinin inhibits the reaction [Aldicarb results in increased expression of CASP3 protein] (PMID 39889879)
- robinin inhibits the reaction [Aldicarb results in increased expression of CASP9 protein] (PMID 39889879)
- robinin inhibits the reaction [Aldicarb results in decreased activity of CAT protein] (PMID 39889879)
- robinin inhibits the reaction [Aldicarb results in increased expression of CCL2 mRNA] (PMID 39889879)
- Aldicarb results in decreased activity of [CHRNA4 protein binds to CHRNB4 protein] (PMID 14644616)
- robinin inhibits the reaction [Aldicarb results in increased expression of CST3 protein] (PMID 39889879)
- robinin inhibits the reaction [Aldicarb results in decreased activity of GSR protein] (PMID 39889879)
- robinin inhibits the reaction [Aldicarb results in increased expression of HAVCR1 protein] (PMID 39889879)
- robinin inhibits the reaction [Aldicarb results in increased expression of HMGB1 mRNA] (PMID 39889879)
- robinin inhibits the reaction [Aldicarb results in decreased activity of HMOX1 protein] (PMID 39889879)
- robinin inhibits the reaction [Aldicarb results in increased expression of IL1B mRNA] (PMID 39889879)
- robinin inhibits the reaction [Aldicarb results in increased expression of IL6 mRNA] (PMID 39889879)
- robinin inhibits the reaction [Aldicarb results in increased expression of MYD88 mRNA] (PMID 39889879)
- [Calcium results in increased activity of PON1 protein] which results in decreased susceptibility to Aldicarb (PMID 27132127)
- [Egtazic Acid results in decreased activity of PON1 protein] which results in increased susceptibility to Aldicarb (PMID 27132127)
- robinin inhibits the reaction [Aldicarb results in increased expression of PTGS2 mRNA] (PMID 39889879)
- robinin inhibits the reaction [Aldicarb results in increased expression of RELA mRNA] (PMID 39889879)
- robinin inhibits the reaction [Aldicarb results in increased expression of TLR4 mRNA] (PMID 39889879)
- robinin inhibits the reaction [Aldicarb results in increased expression of TNF mRNA] (PMID 39889879)

Effects on cell and tissue processes:
- Aldicarb results in decreased catalase activity, in Kidney (PMID 39889879)
- [Aldicarb results in decreased catalase activity] which results in decreased activity of CAT protein, in Kidney (PMID 39889879)
- robinin inhibits the reaction [[Aldicarb results in decreased catalase activity] which results in decreased activity of CAT protein], in Kidney (PMID 39889879)
- Aldicarb results in increased detection of oxidative stress, in Kidney (PMID 39889879)
- [Aldicarb results in increased detection of oxidative stress] which results in decreased abundance of Glutathione, in Kidney (PMID 39889879)
- [Aldicarb results in increased detection of oxidative stress] which results in increased abundance of Malondialdehyde, in Kidney (PMID 39889879)
- [Aldicarb results in increased detection of oxidative stress] which results in increased abundance of Reactive Oxygen Species, in Kidney (PMID 39889879)
- Aldicarb results in decreased glutathione-disulfide reductase (NADPH) activity, in Kidney (PMID 39889879)
- [Aldicarb results in decreased glutathione-disulfide reductase (NADPH) activity] which results in decreased activity of GSR protein, in Kidney (PMID 39889879)
- robinin inhibits the reaction [[Aldicarb results in decreased glutathione-disulfide reductase (NADPH) activity] which results in decreased activity of GSR protein], in Kidney (PMID 39889879)
- Aldicarb results in decreased glutathione peroxidase activity, in Kidney (PMID 39889879)
- robinin inhibits the reaction [Aldicarb results in decreased glutathione peroxidase activity], in Kidney (PMID 39889879)
- Aldicarb results in decreased heme oxygenase (decyclizing) activity, in Kidney (PMID 39889879)
- [Aldicarb results in decreased heme oxygenase (decyclizing) activity] which results in decreased activity of HMOX1 protein, in Kidney (PMID 39889879)
- robinin inhibits the reaction [[Aldicarb results in decreased heme oxygenase (decyclizing) activity] which results in decreased activity of HMOX1 protein], in Kidney (PMID 39889879)
- Aldicarb results in decreased superoxide dismutase activity, in Kidney (PMID 39889879)
- robinin inhibits the reaction [Aldicarb results in decreased superoxide dismutase activity], in Kidney (PMID 39889879)
